Organism: Phocaeicola vulgatus (strain ATCC 8482 / DSM 1447 / JCM 5826 / CCUG 4940 / NBRC 14291 / NCTC 11154) (Bacteroides vulgatus)

Member: L-galactose dehydrogenase, gene lgaA (BVU_0219), UniProt A6KWY2, EC 1.1.1.445
  L-galactose + NADP(+) => L-galactono-1,5-lactone + NADPH + H(+) [RHEA:87079] PMID:24963813
  Evidence for the pathway: experimental (PMID:24963813)
Member: L-galactono-1,5-lactonase, gene lgaB (BVU_0220), UniProt A6KWY3, EC 3.1.1.126
  L-galactono-1,5-lactone + H2O => L-galactonate + H(+) [RHEA:87087] PMID:24963813
  Regulation: Activity is not affected by the addition of chelating agents, or the addition of Mn(2+), Zn(2+), Co(2+), Cu(2+) or Ni(2+) directly to the assay mixture.
  Function: Lactonase involved in the degradation of L-galactose to D-tagaturonate (PubMed:24963813). It catalyzes the second step, the hydrolysis of L-galactono-1,5-lactone to L-galactonate (PubMed:24963813). L-galactono-1,5-lactone is chemically unstable and rapidly converted non-enzymatically to its thermodynamically more stable counterpart, L-galactono-1,4-lactone (PubMed:24963813). The enzyme can also catalyze the hydrolysis of L-galactono-1,4-lactone, however L-galactono-1,5-lactone is estimated to be hydrolyzed 300-fold faster than L-galactono-1,4-lactone (PubMed:24963813). It can use various lactones in vitro, with a preference for 1,5-lactones (PubMed:24963813).
  Evidence for the pathway: experimental (PMID:24963813)
Member: L-galactonate-5-dehydrogenase, gene lgaC (BVU_0222), UniProt A6KWY5, EC 1.1.1.414
  L-galactonate + NAD(+) => keto-D-tagaturonate + NADH + H(+) [RHEA:30183] PMID:24963813
  Cofactors: Zn(2+)
  Function: Dehydrogenase involved in the degradation of L-galactose to D-tagaturonate (PubMed:24963813). It catalyzes the last step, the oxidation of L-galactonate to D-tagaturonate (PubMed:24963813). It can also use L-gluconate and L-fuconate, with much lower catalytic efficiency (PubMed:24963813). It cannot use D-arabinonate or L-xylonate (PubMed:24963813). The enzyme can also catalyze the reverse reaction, the reduction of D-tagaturonate to L-galactonate (PubMed:24963813).
  Evidence for the pathway: experimental (PMID:24963813)

Pathway: galactose metabolism (carbohydrate metabolism) in Phocaeicola vulgatus (strain ATCC 8482 / DSM 1447 / JCM 5826 / CCUG 4940 / NBRC 14291 / NCTC 11154) (Bacteroides vulgatus).
